RWDD1: innate immunity interactions
Curated in InnateDB. Organism: Homo sapiens.

- RWDD1 interacts with DRG1 (physical association). pull down, T cell, embryonic kidney cell line, PMID 16189514; affinity chromatography technology, PMID 16189514